Caption: (A) Schematic representation of methionine uptake and utilization by nucleic acids and proteins under pathologic and physiologic conditions. Various enzymes governing the process are provided. (B) Chromosomal location of various enzymes involved in methionine regulation is shown in red. (C) Heat map provides the disease associations with genes that are mapped in methionine pathway.
Paper: Diagnostic and Prognostic Significance of Methionine Uptake and Methionine Positron Emission Tomography Imaging in Gliomas. Kamalakannan Palanichamy, et al. Front Oncol. 2017;7:257. PMC5672012, F1
Pathway figure: Schematic representation of methionine uptake and utilization by nucleic acids and proteins under pathologic and physiologic conditions
